Organism: Bacillus clausii KSM-K16
Source: RegPrecise 3
Regulator type: Transcription factor
Regulation mode: repressor
Size: 11 genes in 3 operons
Method: comparative genomics reconstruction; positions are relative to the first gene's start codon

Regulated operons:
Operon cysH-sat-cysP-cysC-ABC0615-sirB-sirC-cysJ-yvgQ
  Site: AAATACCGAGTTTGTTAATCAGGATAA at -265 (score 4.9)
  cysH (ABC0611): Phosphoadenylyl-sulfate reductase (EC 1.8.4.8)
  sat (ABC0612): Sulfate adenylyltransferase, dissimilatory-type (EC 2.7.7.4)
  cysP (ABC0613): Sulfate permease, Pit-type
  cysC (ABC0614): Adenylylsulfate kinase (EC 2.7.1.25)
  ABC0615: uroporphyrin-III C-methyltransferase
  sirB (ABC0616): Sirohydrochlorin ferrochelatase (EC 4.99.1.4)
  sirC (ABC0617): Siroheme synthase / Precorrin-2 oxidase (EC 1.3.1.76)
  cysJ (ABC0618): Sulfite reductase [NADPH] flavoprotein alpha-component (EC 1.8.1.2)
  yvgQ (ABC0619): Sulfite reductase [NADPH] hemoprotein beta-component (EC 1.8.1.2)
Operon yhcL
  Site: TAATTCCCACTTGACTCATATGATTAT at -78 (score 5.2)
  yhcL (ABC2897): Sodium-cystine symporter
Operon cysK
  Site: TAAAACCAATGAAGATACTAGGGATTG at -42 (score 4.9)
  cysK (ABC0109): Cysteine synthase (EC 2.5.1.47)

Regulon: CymR regulon
Biological process: Cysteine metabolism
Effector: O-acetyl-L-serine; CysK, cysteine synthetase
Regulator family: Rrf2
Regulator locus tag: ABC1584
Regulog: CymR - Bacillales
